Streptomycin biosynthesis in Corynebacterium striatum
Subsystem of iCstr1116FB23 (BioModels MODEL2304270004), a genome-scale metabolic model of Corynebacterium striatum. It holds 2 reactions and 4 genes.

reaction | equation | compartment | EC | gene rule | PMID
Hexokinase (D-glucose:ATP) | ATP + D-Glucose → ADP + D-Glucose 6-phosphate + H+ | default | 2.7.1.1, 2.7.1.2 | I6I73_11530 or I6I73_00500 | -
Phosphoglucomutase | D-Glucose 1-phosphate ⇌ D-Glucose 6-phosphate | default | 5.4.2.2, 5.4.2.5, 5.4.2.8 | I6I73_09955 or I6I73_01430 | -

Genes: I6I73_11530, I6I73_00500, I6I73_09955, I6I73_01430